Curated chemical-gene interactions, Comparative Toxicogenomics Database
Organism: Rattus norvegicus

The compound results in increased expression of mRNA:
- Casp1, Casp2, Casp3, Casp7, Casp8, Casp9, Fas, Faslg, Gzma, Il1b, Nlrp3, Rela, Tp53 (PMID 38369055)
- Cyp1a1 (PMID 32949931)

The compound results in increased expression of protein:
- Casp3, Tnf, Vim (PMID 38369055)
- Cat (PMID 32949931)

The compound results in decreased activity of protein:
- Cyp1a1 (PMID 20009351)

The compound results in decreased expression of mRNA:
- Gsdmd (PMID 38369055)

The compound affects the activity of protein:
- Scn10a (PMID 19766671)

Interactions in context:
- Curcumin inhibits the reaction [the compound results in increased expression of CASP1 mRNA] (PMID 38369055)
- Chitosan promotes the reaction [Curcumin inhibits the reaction [the compound results in increased expression of CASP2 mRNA]] (PMID 38369055)
- Curcumin inhibits the reaction [the compound results in increased expression of CASP2 mRNA] (PMID 38369055)
- Chitosan promotes the reaction [Curcumin inhibits the reaction [the compound results in increased expression of CASP3 mRNA]] (PMID 38369055)
- Curcumin inhibits the reaction [the compound results in increased expression of CASP3 mRNA] (PMID 38369055)
- Curcumin inhibits the reaction [the compound results in increased expression of CASP3 protein] (PMID 38369055)
- Chitosan promotes the reaction [Curcumin inhibits the reaction [the compound results in increased expression of CASP7 mRNA]] (PMID 38369055)
- Curcumin inhibits the reaction [the compound results in increased expression of CASP7 mRNA] (PMID 38369055)
- Curcumin inhibits the reaction [the compound results in increased expression of CASP8 mRNA] (PMID 38369055)
- Curcumin inhibits the reaction [the compound results in increased expression of CASP9 mRNA] (PMID 38369055)
- Curcumin inhibits the reaction [the compound results in increased expression of FAS mRNA] (PMID 38369055)
- Curcumin inhibits the reaction [the compound results in increased expression of FASL mRNA] (PMID 38369055)
- Chitosan promotes the reaction [Curcumin inhibits the reaction [the compound results in decreased expression of GSDMD mRNA]] (PMID 38369055)
- Curcumin inhibits the reaction [the compound results in decreased expression of GSDMD mRNA] (PMID 38369055)
- Curcumin inhibits the reaction [the compound results in increased expression of GZMA mRNA] (PMID 38369055)
- Chitosan promotes the reaction [Curcumin inhibits the reaction [the compound results in increased expression of IL1B mRNA]] (PMID 38369055)
- Curcumin inhibits the reaction [the compound results in increased expression of IL1B mRNA] (PMID 38369055)
- Chitosan promotes the reaction [Curcumin inhibits the reaction [the compound results in increased expression of NLRP3 mRNA]] (PMID 38369055)
- Curcumin inhibits the reaction [the compound results in increased expression of NLRP3 mRNA] (PMID 38369055)
- Chitosan promotes the reaction [Curcumin inhibits the reaction [the compound results in increased expression of RELA mRNA]] (PMID 38369055)
- Curcumin inhibits the reaction [the compound results in increased expression of RELA mRNA] (PMID 38369055)
- the compound affects the reaction [SCN10A protein results in increased transport of Sodium] (PMID 16051293)
- the compound affects the reaction [[SCN2A protein binds to SCN1B protein] which results in increased transport of Sodium] (PMID 18538810)
- the compound affects the reaction [[SCN3A protein binds to SCN3B protein] which results in increased transport of Sodium] (PMID 18538810)
- Curcumin inhibits the reaction [the compound results in increased expression of TNF protein] (PMID 38369055)
- Curcumin inhibits the reaction [the compound results in increased expression of TP53 mRNA] (PMID 38369055)
- Curcumin inhibits the reaction [the compound results in increased expression of VIM protein] (PMID 38369055)

Effects on cell and tissue processes:
- Curcumin inhibits the reaction [the compound results in increased detection of oxidative stress], in Lung (PMID 38369055)
- the compound results in increased detection of oxidative stress, in Lung (PMID 38369055)
- the compound results in increased DNA modification, in Serum (PMID 32949931)
- [the compound results in increased DNA modification] which results in increased abundance of 8-Hydroxy-2'-Deoxyguanosine, in Serum (PMID 32949931)
- the compound results in increased glutathione metabolic process, in Serum (PMID 32949931)
- [the compound results in increased glutathione metabolic process] which results in decreased abundance of Glutathione, in Serum (PMID 32949931)
- the compound results in increased lipid oxidation, in Serum (PMID 32949931)
- [the compound results in increased lipid oxidation] which results in increased abundance of Malondialdehyde, in Serum (PMID 32949931)
- Curcumin inhibits the reaction [the compound results in increased positive regulation of apoptotic process], in Lung (PMID 38369055)
- the compound results in increased positive regulation of apoptotic process, in Lung (PMID 38369055)
- Chitosan promotes the reaction [Curcumin inhibits the reaction [the compound results in increased positive regulation of reactive oxygen species biosynthetic process]], in Lung (PMID 38369055)
- Curcumin inhibits the reaction [the compound results in increased positive regulation of reactive oxygen species biosynthetic process], in Lung (PMID 38369055)
- the compound results in increased positive regulation of reactive oxygen species biosynthetic process, in Lung (PMID 38369055)
- the compound results in increased positive regulation of superoxide dismutase activity, in Serum (PMID 32949931)
- the compound results in increased protein oxidation, in Serum (PMID 32949931)

Compound: fenpropathrin (MeSH C044267)
